superpathway of heme b biosynthesis from uroporphyrinogen-III

Organisms with evidence: Escherichia coli K-12 substr. MG1655
Source: MetaCyc
The source copy stores no step order; order and directions below are inferred from shared metabolites.

Identifier: PWY0-1415
Pathway class: Heme b Biosynthesis
Sub-pathways: heme b biosynthesis II (oxygen-independent)
Linked pathways: uroporphyrinogen-III -> tetrapyrrole biosynthesis I (from glutamate)
Expected taxonomic range: Bacteria
Key reactions: coproporphyrinogen III dehydrogenase; protoporphyrinogen oxidase
References: PMID 170266, 13680202, 12177321

Summary:
Heme (protoheme, heme b) is an iron-containing prosthetic group found in many essential proteins including cytochromes and heme-containing globins. It is a porphyrin member of the cyclic tetrapyrroles. It is biosynthesized as protoheme, but different derivatives of protoheme can be formed that differ in modifications to the porphyrin ring, including how it is bound to the protein, such as heme o, heme a, heme c, and heme d.

This superpathway shows the two routes of synthesis found in the facultative anaerobe Escherichia coli. Under aerobic conditions, the transition from coproporphyrinogen III to protoporphyrinogen IX is catalyzed by the oxygen -dependent coproporphyrinogen III oxidase (EC 1.3.3.3). However, when oxygen is not available, the organism is still able to catalyze this transition, using the readical-SAM enzyme coproporphyrinogen III dehydrogenase (EC 1.3.99.22), which can catalyze the transition without the need for molecular oxygen. This enzyme, which contains an iron-sulfur cluster, is able to break SAM into L-methionine and a 5'-deoxyadenosineyl radical. This radical can attack coproporphyrinogen III and bring about the conversion to protoporphyrinogen IX.

This enzyme is found in many bacteria, but does not appear to be present in archaea or eukarya (the only reference for the enzyme in a eukaryote is in the organism Tetrahymena thermophila, but this finding is based on sequence analysis alone, and has not been verified biochemically).

Important branch points within this pathway lead to biosynthesis of other important compounds such as vitamin B12 (cobalamin) (see adenosylcobalamin biosynthesis II (aerobic)), oxidized coenzyme F430 (see factor 430 biosynthesis), siroheme (see siroheme biosynthesis), heme D biosynthesis, and bacteriochlorophyll (see chlorophyllide a biosynthesis I (aerobic, light-dependent)).

Reactions in order:
1. uroporphyrinogen-III + 4 H+ => coproporphyrinogen III + 4 CO2 (EC 4.1.1.37; UROGENDECARBOX-RXN)
   enzyme: uroporphyrinogen decarboxylase [Escherichia coli], encoded by hemE (b3997); located in cytosol
   enzyme: uroporphyrinogen decarboxylase [Homo sapiens], encoded by UROD (P06132)
   enzyme: uroporphyrinogen decarboxylase, gene not recorded; inhibited by N-ethylmaleimide, coproporphyrin I, uroporphyrin III, Cu2+, uroporphyrin I, Hg2+, porphobilinogen, phenylglyoxal, coproporphyrin III, iodoacetamide, haematoporphyrin IX
   enzyme: uroporphyrinogen decarboxylase [Nicotiana tabacum], encoded by UROD (Q42967); located in chloroplast stroma
   enzyme: uroporphyrinogen-III decarboxylase [Mus musculus], encoded by Urod (P70697)
   enzyme: uroporphyrinogen III decarboxylase [Bacillus subtilis], encoded by hemE (BSU10120); located in cytosol
   enzyme: uroporphyrinogen decarboxylase [Cereibacter sphaeroides], encoded by hemE
2. 2 S-adenosyl-L-methionine + coproporphyrinogen III => protoporphyrinogen IX + 2 CO2 + 2 L-methionine + 2 5'-deoxyadenosine (EC 1.3.98.3; HEMN-RXN)
   enzyme: coproporphyrinogen dehydrogenase [Cereibacter sphaeroides], encoded by hemN (RHOS4_19250); cofactors: a [4Fe-4S] iron-sulfur cluster
   enzyme: coproporphyrinogen III dehydrogenase [Escherichia coli], encoded by hemN (b3867); cofactors: a [4Fe-4S] iron-sulfur cluster; located in cytosol
3. coproporphyrinogen III + oxygen + 2 H+ => protoporphyrinogen IX + 2 CO2 + 2 H2O (EC 1.3.3.3; RXN0-1461)
   enzyme: coproporphyrinogen III oxidase [Escherichia coli], encoded by hemF (b2436); cofactors: Mn2+; inhibited by protoporphyrin IX; located in cytosol
   enzyme: coproporphyrinogen III oxidase [Glycine max], encoded by CPO (P35055)
   enzyme: coproporphyrinogen III oxidase, gene not recorded
   enzyme: coproporphyrinogen III oxidase [Arabidopsis thaliana], encoded by HEMF1 (At1g03475); located in plastid
   enzyme: coproporphyrinogen-III oxidase [Homo sapiens], encoded by CPOX (P36551); located in mitochondrion
   enzyme: coproporphyrinogen III oxidase [Cereibacter sphaeroides], encoded by hemF; located in cytosol
   follows step 1
4. 3 menaquinone [out] + protoporphyrinogen IX => 3 menaquinol [out] + protoporphyrin IX (EC 1.3.5.3; RXN0-6259)
   enzyme: protoporphyrinogen dehydrogenase [Escherichia coli], encoded by hemG (b3850); cofactors: FMN; located in cytosol, membrane
   follows step 2
5. 3 ubiquinone [out] + protoporphyrinogen IX => 3 ubiquinol [out] + protoporphyrin IX (EC 1.3.5.3; RXN-21483)
   enzyme: protoporphyrinogen oxidase, gene not recorded
   follows step 2, 3
6. protoporphyrin IX + Fe2+ <=> protoheme + 2 H+ (EC 4.98.1.1; PROTOHEMEFERROCHELAT-RXN)
   enzyme: deferrochelatase [Escherichia coli], encoded by yfeX (b2431); located in cytosol
   enzyme: ferrochelatase [Escherichia coli], encoded by hemH (b0475); located in cytosol
   enzyme: deferrochelatase [Escherichia coli], encoded by efeB (b1019); located in periplasm (sensu Gram-negative Bacteria), cytosol
   enzyme: ferrochelatase [Homo sapiens], encoded by FECH (P22830); located in mitochondrion
   enzyme: ferrochelatase [Cereibacter sphaeroides], encoded by hemH; located in membrane
   enzyme: ferrochelatase [Synechocystis sp. PCC 6803], encoded by hemH
   follows step 4

Genes (13): hemE, UROD, Urod, hemN, hemF, CPO, HEMF1, CPOX, hemG, yfeX, hemH, efeB, FECH
